Enzyme class EC 3.4.15.-: Hydrolases > Acting on peptide bonds (peptidases) > Peptidyl-dipeptidases

Members:

- EC 3.4.15.1: peptidyl-dipeptidase A. Release of a C-terminal dipeptide, oligopeptide-|-Xaa-Yaa, when Xaa is not Pro, and Yaa is neither Asp nor Glu. Thus, conversion of angiotensin I to angiotensin II, with increase in vasoconstrictor activity, but no action on angiotensin II
- EC 3.4.15.2: Transferred entry: 3.4.19.2 (peptidyl-glycinamidase)
- EC 3.4.15.3: Transferred entry: 3.4.15.5 (peptidyl-dipeptidase Dcp)
- EC 3.4.15.4: peptidyl-dipeptidase B. Release of a C-terminal dipeptide or exceptionally a tripeptide
- EC 3.4.15.5: peptidyl-dipeptidase Dcp. Hydrolysis of unblocked, C-terminal dipeptides from oligopeptides, with broad specificity. Does not hydrolyze bonds in which P1' is Pro, or both P1 and P1' are Gly
- EC 3.4.15.6: cyanophycinase. [L-4-(L-arginin-2-N-yl)aspartate](n) + H2O = [L-4-(L-arginin-2-N-yl)aspartate](n-1) + L-4-(L-arginin-2-N-yl)aspartate
